A compound

Properties
Formula: C16H16N4. 2HCl
Exact mass: 336.0909
Mol weight: 337.2469

Name of this compound: 4,4'-Stilbenedicarboxamidine dihydrochloride
KEGG compound C15389
Also called: Stilbamidine dihydrochloride

Cross-references
CAS: 6935-63-3
PubChem: 17396386
ChEBI: 79890
NIKKAJI: J2.794.321G
